Biosynthesis of enduracidin A, enduracidin B in Streptomyces fungicidicus

Organism: Streptomyces fungicidicus (NCBI taxon 68203)
Biosynthetic class: NRPS, Type I
Locus: DQ403252.1
Annotation: completeness unknown, quality questionable.

Compounds
enduracidin A: C108H140Cl2N26O31, 2366.9555 Da; class Macrocyclic; SMILES CCC(C)CCCC/C=C/C=C/C(=O)NC(CC(=O)O)C(=O)NC1C(OC(=O)C(NC(=O)C(NC(=O)C(NC(=O)CNC(=O)C(NC(=O)C(NC(=O)C(NC(=O)C(NC(=O)C(NC(=O)C(NC(=O)C(NC(=O)C(NC(=O)C(NC(=O)C(NC(=O)C(NC1=O)C2=CC=C(C=C2)O)CCCN)C(C)O)C3=CC=C(C=C3)O)C4=CC=C(C=C4)O)C(C)O)CCCNC(=O)N)CC5CN=C(N5)N)C6=CC=C(C=C6)O)CO)C7=CC(=C(C(=C7)Cl)O)Cl)CC8CN=C(N8)N)C)C9=CC=C(C=C9)O)C; structure evidence: Mass spectrometry [doi:10.1248/cpb.21.1175, doi:10.1248/cpb.21.1184]; database ids pubchem:71587113, npatlas:NPA020038
enduracidin B: C107H138Cl2N26O31, 2352.9398 Da; class Macrocyclic; SMILES CC1C(C(=O)NC(C(=O)NC(C(=O)NC(C(=O)NC(C(=O)NC(C(=O)NC(C(=O)NC(C(=O)NC(C(=O)NC(C(=O)NC(C(=O)NC(C(=O)NCC(=O)NC(C(=O)NC(C(=O)NC(C(=O)O1)C2=CC=C(C=C2)O)C)CC3CN=C(N3)N)C4=CC(=C(C(=C4)Cl)O)Cl)CO)C5=CC=C(C=C5)O)CC6CN=C(N6)N)CCCNC(=O)N)C(C)O)C7=CC=C(C=C7)O)C8=CC=C(C=C8)O)C(C)O)CCCN)C9=CC=C(C=C9)O)NC(=O)C(CC(=O)O)NC(=O)/C=C/C=C/CCCCC(C)C; structure evidence: Mass spectrometry [doi:10.1248/cpb.21.1175, doi:10.1248/cpb.21.1184]; database ids pubchem:137699578, npatlas:NPA020042

Genes, in cluster order
ABD65921.1 (409 aa, + strand): DXP synthase 2. predicted role: biosynthetic, additional; domains DXP_synthase_N
ABD65922.1 (498 aa, + strand): cationic amino acid transporter. predicted role: biosynthetic, additional
ABD65923.1 (133 aa, - strand): unknown
ABD65924.1 (373 aa, + strand): unknown
ABD65925.1 (360 aa, - strand): transcriptional regulator
ABD65926.1 (1290 aa, + strand): glycosyltransferase. predicted role: biosynthetic, additional; domains Glycos_transf_2
ABD65927.1 (305 aa, - strand): unknown
ABD65928.1 (482 aa, + strand): unknown
ABD65929.1 (496 aa, + strand): unknown
ABD65930.1 (709 aa, - strand): fatty acid oxidation complex alpha-subunit. predicted role: biosynthetic, additional; domain order ECH
ABD65931.1 (405 aa, - strand): acetyl-CoA acetyltransferase. predicted role: biosynthetic, additional
ABD65932.1 (345 aa, - strand): transcriptional regulator. predicted role: regulatory
ABD65933.1 (793 aa, - strand): beta-mannosidase
ABD65934.1 (440 aa, + strand): probable sugar transport system sugar-binding lipoprotein. predicted role: biosynthetic, additional
ABD65935.1 (258 aa, + strand): sugar transport system permease protein. predicted role: transport
ABD65936.1 (276 aa, + strand): sugar transport system permease protein. predicted role: transport
ABD65937.1 (430 aa, - strand): ribonuclease D
ABD65938.1 (220 aa, - strand): two-component response regulator. predicted role: regulatory
ABD65939.1 (224 aa, - strand): unknown
ABD65940.1 (364 aa, + strand): uroporphyrinogen decarboxylase
ABD65941.1 (664 aa, + strand): PAS protein phosphatase 2C-like protein. predicted role: other
ABD65942.1 (328 aa, + strand): StrR-like regulatory protein
ABD65943.1 (362 aa, - strand): prephenate dehydrogenase
ABD65944.1 (311 aa, + strand): unknown
ABD65945.1 (356 aa, + strand): 4-hydroxyphenylpyruvate dioxygenase
endR (ABD65946.1; 279 aa, - strand): unknown
endQ (ABD65948.1; 419 aa, - strand): PLP-dependent aminotransferse. predicted role: biosynthetic, additional; domain order Aminotran_1_2
endP (ABD65947.1; 293 aa, - strand): PLP-dependent aminotransferase. predicted role: biosynthetic, additional; domain order Aminotran_1_2
ABD65949.1 (808 aa, + strand): hydroxyphenylglycine aminotransferase/hydroxymandelate oxidase fusion protein. predicted role: biosynthetic, additional; domain order Aminotran_1_2
ABD65950.1 (504 aa, - strand): halogenase. predicted role: biosynthetic, additional; domains Trp_halogenase
ABD65951.1 (341 aa, - strand): transmembrane transport protein
ABD65952.1 (307 aa, - strand): ABC transporter. predicted role: transport
ABD65953.1 (651 aa, - strand): ABC transporter. predicted role: transport
ABD65954.1 (275 aa, - strand): type II thioesterase. predicted role: biosynthetic, additional; domains Abhydrolase_6, PF00561
ABD65955.1 (90 aa, + strand): peptidyl carrier protein. predicted role: biosynthetic, additional; domain order PKS_PP
endA (ABD65956.1; 2101 aa, + strand): nonribosomal peptide synthetase. predicted role: biosynthetic; domain order Condensation_Starter - AMP-binding - PCP - Condensation_LCL - AMP-binding - PCP
endB (ABD65957.1; 6943 aa, + strand): nonribosomal peptide synthetase. predicted role: biosynthetic; domain order Condensation_LCL - AMP-binding - PCP - Condensation_Dual - AMP-binding - PCP - Condensation_Dual - AMP-binding - PCP - Condensation_Dual - AMP-binding - PCP - Condensation_LCL - AMP-binding - PCP - Condensation_Dual - PCP - Condensation_LCL - AMP-binding - PCP
endC (ABD65958.1; 8986 aa, + strand): nonribosomal peptide synthetase. predicted role: biosynthetic; domain order Condensation_LCL - AMP-binding - PCP - Condensation_Dual - AMP-binding - PCP - Condensation_LCL - AMP-binding - PCP - Condensation_Dual - AMP-binding - PCP - Condensation_LCL - AMP-binding - PCP - Condensation_Dual - AMP-binding - PCP - Condensation_LCL - AMP-binding - PCP - Condensation_Dual - AMP-binding - PCP - Thioesterase - Thioesterase
ABD65959.1 (274 aa, + strand): acyl-CoA dehydrogenase/reductase. predicted role: biosynthetic, additional; domain order PKS_KR
endD (ABD65960.1; 859 aa, + strand): nonribosomal peptide synthetase. predicted role: biosynthetic; domain order AMP-binding - PCP
ABD65961.1 (223 aa, - strand): two-component system response regulator. predicted role: regulatory
ABD65962.1 (370 aa, - strand): two-component system sensor kinase. predicted role: regulatory
ABD65963.1 (181 aa, - strand): two-component system sensor kinase
ABD65964.1 (624 aa, - strand): acyl-CoA dehydrogenase. predicted role: biosynthetic, additional; domains Acyl-CoA_dh_M, Acyl-CoA_dh_1
ABD65965.1 (1177 aa, - strand): acyl-CoA ligase/dehydrogenase fusion protein. predicted role: biosynthetic, additional; domain order CAL_domain
ABD65966.1 (71 aa, - strand): MbtH-like protein. predicted role: biosynthetic, additional
ABD65967.1 (245 aa, - strand): integral membrane protein
ABD65968.1 (118 aa, - strand): integral membrane protein

Assembly line
Modules named Unk have no recorded position, so they may be out of order or listed twice.
Module Unk01 on endA (NRPS type1): adenylation selecting aspartic acid [Structure-based inference [PMID 17005978]]
Module Unk02 on endA (NRPS type1): adenylation selecting threonine [Structure-based inference [PMID 17005978]]
Module Unk03 on endB (NRPS type1): adenylation selecting 4-hydroxyphenylglycine [Structure-based inference [PMID 17005978]]
Module Unk04 on endB (NRPS type1): adenylation selecting ornithine [Structure-based inference [PMID 17005978]]
Module Unk05 on endB (NRPS type1): adenylation selecting threonine [Structure-based inference [PMID 17005978]]
Module Unk06 on endB (NRPS type1): adenylation selecting 4-hydroxyphenylglycine [Structure-based inference [PMID 17005978]]
Module Unk07 on endB (NRPS type1): adenylation selecting 4-hydroxyphenylglycine [Structure-based inference [PMID 17005978]]
Module Unk08 on endB (NRPS type1): adenylation selecting citrulline [Structure-based inference [PMID 17005978]]
Module Unk09 on endC (NRPS type1): adenylation selecting enduracididine [Structure-based inference [PMID 17005978]]
Module Unk10 on endC (NRPS type1): adenylation selecting 4-hydroxyphenylglycine [Structure-based inference [PMID 17005978]]
Module Unk11 on endC (NRPS type1): adenylation selecting serine [Structure-based inference [PMID 17005978]]
Module Unk12 on endC (NRPS type1): adenylation selecting 3,5-dichloro-4-hydroxyphenylglycine, 4-hydroxyphenylglycine [Structure-based inference; Sequence-based prediction]
Module Unk13 on endC (NRPS type1): adenylation selecting glycine [Structure-based inference [PMID 17005978]]
Module Unk14 on endC (NRPS type1): adenylation selecting enduracididine [Structure-based inference [PMID 17005978]]
Module Unk15 on endC (NRPS type1): adenylation selecting alanine [Structure-based inference [PMID 17005978]]
Module Unk16 on endC (NRPS type1): adenylation selecting 4-hydroxyphenylglycine [Structure-based inference [PMID 17005978]]
Module Unk17 on endD (NRPS type1): adenylation selecting allo-threonine [Structure-based inference [PMID 17005978]]

References: PMID 17005978, doi:10.1248/cpb.21.1175, doi:10.1248/cpb.21.1184